A KEGG ortholog group

[Functional classification]
- KEGG Orthology (KO) > Brite Hierarchies > Protein families: genetic information processing > Chaperones and folding catalysts
- Enzymes > 1. Oxidoreductases > 1.8  Acting on a sulfur group of donors > 1.8.4  With a disulfide as acceptor > 1.8.4.16  this ortholog
- Chaperones and folding catalysts > Protein folding catalysts > Protein disulfide isomerase

This ortholog is thioredoxin:protein disulfide reductase.
KEGG ortholog K04084
Symbol: dsbD, dipZ
EC: 1.8.4.16

[Genes in model organisms]
- Escherichia coli K-12 MG1655: dsbD
- Pseudomonas aeruginosa PAO1: PA2478, dipZ

[Cross-references]
- COG: COG0526
- TC: 5.A.1.1

[References]
- Kondo A et al. Improvement of productivity of active horseradish peroxidase in Escherichia coli by coexpression of Dsb proteins. J Biosci Bioeng 90:600-6 (2000) doi:10.1016/S1389-1723(00)90003-3
- Gordon EH et al. Escherichia coli DipZ: anatomy of a transmembrane protein disulphide reductase in which three pairs of cysteine residues, one in each of three domains, contribute  differentially to function. Mol Microbiol 35:1360-74 (2000) doi:10.1046/j.1365-2958.2000.01796.x
